Reaction: NAD+ + H2O + Propanal <-> NADH + H+ + Propanoate (SABIO-RK) (part 2 of 2)

Ovis aries: aldehyde dehydrogenase (NAD+) (EC 1.2.1.3). Source: The effects of Mg2+ on certain steps in the mechanisms of the dehydrogenase and esterase reactions catalysed by sheep liver aldehyde dehydrogenase. Support for the view that dehydrogenase and esterase activities occur at the same site on the enzyme (PMID 3707531).
  NAD+ + Propanal + H2O => H+ + Propanoate + NADH; tissue liver
  NAD+ + H2O + Propanal => Propanoate + H+ + NADH; tissue liver; activated by Mg2+
  Propanal + H2O + NAD+ => H+ + Propanoate + NADH; tissue liver
  H2O + Propanal + NAD+ => NADH + H+ + Propanoate; tissue liver; activated by Mg2+
  Propanal + NAD+ + H2O => NADH + Propanoate + H+; tissue liver
  Propanal + NAD+ + H2O => Propanoate + NADH + H+; tissue liver
  NAD+ + Propanal + H2O => Propanoate + H+ + NADH; tissue liver; activated by Mg2+
  Propanoate + NADH + H+ => Propanal + H2O + NAD+; tissue liver; activated by Mg2+
Rattus norvegicus: With NAD(+) or NADP(+) as acceptor (EC 1.2.1), Q7M053. Source: Purification and characterization of a rat brain aldehyde dehydrogenase able to metabolize gamma-aminobutyraldehyde to gamma-aminobutyric acid (PMID 2375753).
  H2O + Propanal + NAD+ => NADH + H+ + Propanoate; tissue brain; rate law Michaelis-Menten; recombinant; pH 8, 37 °C; Vmax/Km(Propanal) 0.55 l g^-1 s^-1, concentration(NAD+) 0.0025 M, Km(Propanal) 4.5e-06 M, concentration(Propanal) 1e-05 to 0.002 M, Vmax 2.483e-06 mol s^-1 g^-1
Rattus norvegicus: aldehyde dehydrogenase (NAD+) (EC 1.2.1.3).
  Propanal + NAD+ + H2O => H+ + NADH + Propanoate; rate law Michaelis-Menten; pH 8.5, 25 °C; concentration(NAD+) 0 to 0.001 M, concentration(Propanal) 0.001 M, Km(NAD+) 9.5e-05 M, Vmax 9.482e-05 mol s^-1 g^-1
  H2O + NAD+ + Propanal => H+ + Propanoate + NADH; rate law Michaelis-Menten; pH 9, 37 °C; concentration(NAD+) 0.0005 M, Km(Propanal) 1.6e-05 M
  H2O + NAD+ + Propanal => H+ + NADH + Propanoate; rate law Michaelis-Menten; pH 9.6, 25 °C; Km(Propanal) 0.000437 M, Vmax 4.75e-05 mol s^-1 g^-1, concentration(NAD+) 0.001 M, concentration(Propanal) 0 to 0.0033 M
  H2O + Propanal + NAD+ => H+ + Propanoate + NADH; rate law Michaelis-Menten; pH 9.6, 25 °C; Km(NAD+) 7.1e-05 M, concentration(Propanal) 0.0033 M, Vmax 4.75e-05 mol s^-1 g^-1
Rattus norvegicus: aldehyde dehydrogenase (NAD+) (EC 1.2.1.3). Source: Rat liver aldehyde dehydrogenase. I. Isolation and characterization of four high Km normal liver isozymes (PMID 6480593).
  NAD+ + Propanal + H2O => H+ + NADH + Propanoate; tissue liver; rate law Michaelis-Menten; pH 8.5, 25 °C; concentration(Propanal) 0 to 0.005 M, Vmax 7.247e-05 mol s^-1 g^-1, concentration(NAD+) 0.001 M, Km(Propanal) 0.00015 M
  NAD+ + H2O + Propanal => NADH + H+ + Propanoate; tissue liver; rate law Michaelis-Menten; pH 8.5, 25 °C; concentration(NAD+) 0.001 M, Vmax 7.665e-05 mol s^-1 g^-1, concentration(Propanal) 0 to 0.005 M, Km(Propanal) 0.00015 M
  H2O + Propanal + NAD+ => H+ + Propanoate + NADH; tissue liver; rate law Michaelis-Menten; pH 8.5, 25 °C; Vmax 9.482e-05 mol s^-1 g^-1, Km(Propanal) 0.0017 M, concentration(NAD+) 0.001 M, concentration(Propanal) 0 to 0.005 M
  H2O + Propanal + NAD+ => NADH + Propanoate + H+; tissue liver; rate law Michaelis-Menten; pH 8.5, 25 °C; concentration(NAD+) 0 to 0.001 M, concentration(Propanal) 0.001 M, Km(NAD+) 9.7e-05 M, Vmax 0.0001655 mol s^-1 g^-1
  NAD+ + H2O + Propanal => NADH + Propanoate + H+; tissue liver; rate law Michaelis-Menten; pH 8.5, 25 °C; concentration(NAD+) 0 to 0.001 M, Km(NAD+) 2.2e-05 M, concentration(Propanal) 0.001 M, Vmax 7.665e-05 mol s^-1 g^-1
  NAD+ + Propanal + H2O => H+ + Propanoate + NADH; tissue liver; rate law Michaelis-Menten; pH 8.5, 25 °C; Vmax 7.247e-05 mol s^-1 g^-1, concentration(Propanal) 0.001 M, Km(NAD+) 3.6e-05 M, concentration(NAD+) 0 to 0.001 M
Rattus norvegicus: aldehyde dehydrogenase (NAD+) (EC 1.2.1.3), Aldh3a1 (P11883). Source: Shifting the NAD/NADP preference in class 3 aldehyde dehydrogenase (PMID 11012673).
  Propanal + H2O + NAD+ => NADH + Propanoate + H+; rate law Michaelis-Menten; recombinant; pH 8.5, 25 °C; Vmax 0.00037 ± 2.667e-05 mol s^-1 g^-1, concentration(NAD+) 2.5e-06 to 4e-05 M, Vmax/Km(NAD+) 32.67 l g^-1 s^-1, concentration(Propanal) 0.015 M, Km(NAD+) 1.13e-05 ± 1.9e-06 M
  H2O + NAD+ + Propanal => H+ + NADH + Propanoate; concentration(Propanal) 0.015 M, Km(NAD+) 3.52e-05 ± 4.8e-06 M, concentration(NAD+) 2.5e-06 to 4e-05 M, Vmax 0.000945 ± 8.167e-05 mol s^-1 g^-1, Vmax/Km(NAD+) 26.83 l g^-1 s^-1
  H2O + NAD+ + Propanal => H+ + NADH + Propanoate; Vmax/Km(NAD+) 10.28 l g^-1 s^-1, concentration(Propanal) 0.015 M, concentration(NAD+) 2.5e-06 to 4e-05 M, Km(NAD+) 3.63e-05 ± 4.8e-06 M, Vmax 0.0003733 ± 3.167e-05 mol s^-1 g^-1
  H2O + Propanal + NAD+ => NADH + Propanoate + H+; concentration(NAD+) 2.5e-06 to 4e-05 M, concentration(Propanal) 0.015 M, Vmax 0.000515 ± 8e-05 mol s^-1 g^-1, Km(NAD+) 8.9e-05 ± 1.88e-05 M, Vmax/Km(NAD+) 5.783 l g^-1 s^-1
  NAD+ + H2O + Propanal => H+ + Propanoate + NADH; Km(NAD+) 0.0001729 ± 3.67e-05 M, concentration(NAD+) 2.5e-06 to 4e-05 M, Vmax/Km(NAD+) 2.017 l g^-1 s^-1, concentration(Propanal) 0.015 M, Vmax 0.0003517 ± 6.333e-05 mol s^-1 g^-1
  Propanal + NAD+ + H2O => H+ + NADH + Propanoate; Vmax 0.0001567 ± 1e-05 mol s^-1 g^-1, Vmax/Km(NAD+) 19.75 l g^-1 s^-1, Km(NAD+) 7.9e-06 ± 1.1e-06 M, concentration(NAD+) 2.5e-06 to 4e-05 M, concentration(Propanal) 0.015 M
  H2O + Propanal + NAD+ => NADH + Propanoate + H+; Vmax 4.5e-05 ± 1.667e-06 mol s^-1 g^-1, Km(NAD+) 0.0001805 ± 1.37e-05 M, concentration(NAD+) 2.5e-06 to 4e-05 M, concentration(Propanal) 0.015 M, Vmax/Km(NAD+) 0.25 l g^-1 s^-1
  H2O + Propanal + NAD+ => Propanoate + H+ + NADH; rate law Michaelis-Menten; recombinant; pH 8.5, 25 °C; concentration(NAD+) 0.001 M, Vmax 0.0005933 ± 4.833e-05 mol s^-1 g^-1, concentration(Propanal) 0.0005 to 0.008 M, Km(Propanal) 0.0095 ± 0.001 M, Vmax/Km(Propanal) 0.06283 l g^-1 s^-1
  Propanal + H2O + NAD+ => H+ + Propanoate + NADH; Vmax/Km(Propanal) 0.09917 l g^-1 s^-1, concentration(Propanal) 0.0005 to 0.008 M, concentration(NAD+) 0.001 M, Km(Propanal) 0.0185 ± 0.0021 M, Vmax 0.001833 ± 0.0001733 mol s^-1 g^-1
  H2O + Propanal + NAD+ => Propanoate + NADH + H+; concentration(NAD+) 0.001 M, concentration(Propanal) 0.0005 to 0.008 M, Km(Propanal) 0.0218 ± 0.0058 M, Vmax/Km(Propanal) 0.05883 l g^-1 s^-1, Vmax 0.00128 ± 0.0003033 mol s^-1 g^-1
  Propanal + H2O + NAD+ => H+ + NADH + Propanoate; Vmax/Km(Propanal) 0.072 l g^-1 s^-1, Km(Propanal) 0.0108 ± 0.0022 M, concentration(Propanal) 0.0005 to 0.008 M, Vmax 0.0007783 ± 0.000125 mol s^-1 g^-1, concentration(NAD+) 0.001 M
  H2O + NAD+ + Propanal => Propanoate + NADH + H+; Vmax/Km(Propanal) 0.1048 l g^-1 s^-1, concentration(NAD+) 0.001 M, concentration(Propanal) 0.0005 to 0.008 M, Km(Propanal) 0.0136 ± 0.0029 M, Vmax 0.001427 ± 0.0002583 mol s^-1 g^-1
  H2O + NAD+ + Propanal => Propanoate + H+ + NADH; Vmax 0.0002483 ± 1.833e-05 mol s^-1 g^-1, concentration(Propanal) 0.0005 to 0.008 M, concentration(NAD+) 0.001 M, Vmax/Km(Propanal) 0.05817 l g^-1 s^-1, Km(Propanal) 0.0043 ± 0.0005 M
  H2O + Propanal + NAD+ => Propanoate + H+ + NADH; Km(Propanal) 0.009 ± 0.0026 M, Vmax/Km(Propanal) 0.006333 l g^-1 s^-1, concentration(NAD+) 0.001 M, Vmax 5.667e-05 ± 1.167e-05 mol s^-1 g^-1, concentration(Propanal) 0.0005 to 0.008 M
  Propanal + NAD+ + H2O => H+ + Propanoate + NADH; rate law Mixed inhibition; recombinant; pH 8.5, 25 °C; Ki(NADH) 0.0002432 ± 9.49e-05 M, Vmax 0.00037 ± 2.667e-05 mol s^-1 g^-1, Ki(NADH) 2.35e-05 ± 6.4e-06 M, concentration(Propanal) 0.015 M, concentration(NAD+) 2.5e-06 to 4e-05 M, Km(NAD+) 1.13e-05 ± 1.9e-06 M
  Propanal + H2O + NAD+ => NADH + H+ + Propanoate; Vmax 0.0001567 ± 1e-05 mol s^-1 g^-1, Km(NAD+) 7.9e-06 ± 1.1e-06 M, concentration(NAD+) 2.5e-06 to 4e-05 M, Ki(NADH) 0.0001586 ± 6.27e-05 M, Vmax/Km(NAD+) 19.75 l g^-1 s^-1, Ki(NADH) 0.0003128 ± 7.82e-05 M, concentration(Propanal) 0.015 M
  H2O + Propanal + NAD+ => H+ + NADH + Propanoate; Vmax 0.000945 ± 8.167e-05 mol s^-1 g^-1, Km(NAD+) 3.52e-05 ± 4.8e-06 M, Ki(NADH) 8.62e-05 ± 2.29e-05 M, Ki(NADH) 5.53e-05 ± 1.23e-05 M, concentration(NAD+) 2.5e-06 to 4e-05 M, Vmax/Km(NAD+) 26.83 l g^-1 s^-1, concentration(Propanal) 0.015 M
  NAD+ + Propanal + H2O => NADH + H+ + Propanoate; Ki(NADH) 0.0001066 ± 1.16e-05 M, concentration(Propanal) 0.015 M, Vmax/Km(NAD+) 10.28 l g^-1 s^-1, Km(NAD+) 3.63e-05 ± 4.8e-06 M, Ki(NADH) 0.000116 ± 1.49e-05 M, Vmax 0.0003733 ± 3.167e-05 mol s^-1 g^-1, concentration(NAD+) 2.5e-06 to 4e-05 M
  H2O + NAD+ + Propanal => NADH + H+ + Propanoate; concentration(NAD+) 2.5e-06 to 4e-05 M, Vmax 0.000515 ± 8e-05 mol s^-1 g^-1, Vmax/Km(NAD+) 5.783 l g^-1 s^-1, Ki(NADH) 4.48e-05 ± 2.1e-05 M, concentration(Propanal) 0.015 M, Ki(NADH) 0.0001405 ± 6.55e-05 M, Km(NAD+) 8.9e-05 ± 1.88e-05 M
  Propanal + H2O + NAD+ => H+ + Propanoate + NADH; concentration(Propanal) 0.015 M, Vmax 4.5e-05 ± 1.667e-06 mol s^-1 g^-1, Km(NAD+) 0.0001805 ± 1.37e-05 M, concentration(NAD+) 2.5e-06 to 4e-05 M, Vmax/Km(NAD+) 0.25 l g^-1 s^-1, Ki(NADH) 0.0003413 ± 5.43e-05 M
Rattus norvegicus: aldehyde dehydrogenase (NAD+) (EC 1.2.1.3), Aldh2 (P11884). Source: Effects of changing glutamate 487 to lysine in rat and human liver mitochondrial aldehyde dehydrogenase. A model to study human (Oriental type) class 2 aldehyde dehydrogenase (PMID 7910607).
  Propanal + H2O + NAD+ => NADH + H+ + Propanoate; tissue liver; rate law Michaelis-Menten; pH 7.4, 25 °C; concentration(NAD+) 0.0008 M, concentration(Propanal) 0 to 1.4e-05 M, kcat 0.4333 s^-1, Km(Propanal) 8e-08 M
  NAD+ + Propanal + H2O => H+ + NADH + Propanoate; tissue liver; rate law Michaelis-Menten; pH 9, 25 °C; concentration(NAD+) 0.0008 M, concentration(Propanal) 0 to 1.4e-05 M, kcat 1.133 s^-1, Km(Propanal) 1e-07 M
  H2O + Propanal + NAD+ => Propanoate + NADH + H+; tissue liver; rate law Michaelis-Menten; recombinant; pH 7.4, 25 °C; concentration(Propanal) 0 to 1.4e-05 M, concentration(NAD+) 0.0008 M, kcat 0.7 s^-1, Km(Propanal) 1.4e-07 M
  NAD+ + Propanal + H2O => NADH + Propanoate + H+; tissue liver; rate law Michaelis-Menten; recombinant; pH 9, 25 °C; kcat 1.833 s^-1, Km(Propanal) 1.5e-07 M, concentration(Propanal) 0 to 1.4e-05 M, concentration(NAD+) 0.0008 M
  Propanal + H2O + NAD+ => H+ + Propanoate + NADH; tissue liver; concentration(NAD+) 0.012 M, concentration(Propanal) 0 to 1.4e-05 M, Km(Propanal) 1.7e-06 M, kcat 0.7 s^-1
  Propanal + H2O + NAD+ => NADH + H+ + Propanoate; tissue liver; Km(Propanal) 6e-07 M, concentration(NAD+) 0.012 M, kcat 0.3 s^-1, concentration(Propanal) 0 to 1.4e-05 M
  H2O + Propanal + NAD+ => H+ + NADH + Propanoate; tissue liver; rate law Michaelis-Menten; pH 7.4, 25 °C; kcat 0.4333 s^-1, concentration(NAD+) 0 to 0.0008 M, concentration(Propanal) 0.0001 M, Km(NAD+) 4e-06 M
  NAD+ + Propanal + H2O => H+ + Propanoate + NADH; tissue liver; rate law Michaelis-Menten; recombinant; pH 7.4, 25 °C; concentration(Propanal) 0.0001 M, Km(NAD+) 4e-06 M, kcat 0.7 s^-1, concentration(NAD+) 0 to 0.0008 M
  Propanal + NAD+ + H2O => Propanoate + H+ + NADH; tissue liver; concentration(NAD+) 0 to 0.012 M, kcat 0.3 s^-1, Km(NAD+) 0.0007 M, concentration(Propanal) 0.0001 M
  NAD+ + Propanal + H2O => NADH + H+ + Propanoate; tissue liver; concentration(NAD+) 0 to 0.012 M, kcat 0.7 s^-1, Km(NAD+) 0.0011 M, concentration(Propanal) 0.0001 M
  Propanal + H2O + NAD+ => Propanoate + NADH + H+; tissue liver; rate law Michaelis-Menten; recombinant; pH 9, 25 °C; concentration(Propanal) 0.0001 M, concentration(NAD+) 0 to 0.0008 M, Km(NAD+) 7.8e-05 M, kcat 1.833 s^-1
  Propanal + NAD+ + H2O => NADH + Propanoate + H+; tissue liver; rate law Michaelis-Menten; pH 9, 25 °C; Km(NAD+) 7.4e-05 M, concentration(Propanal) 0.0001 M, kcat 1.133 s^-1, concentration(NAD+) 0 to 0.0008 M
Rattus norvegicus: aldehyde dehydrogenase (NAD+) (EC 1.2.1.3), Aldh1a7 (P13601). Source: Rat liver constitutive and phenobarbital-inducible cytosolic aldehyde dehydrogenases are highly homologous proteins that function as distinct isozymes (PMID 10998257).
  H2O + Propanal + NAD+ => Propanoate + NADH + H+; tissue liver; rate law Michaelis-Menten; recombinant; pH 8.8, 24 °C; concentration(NAD+) 0.0005 M, kcat 0.85 s^-1, Km(Propanal) 0.0016 M, kcat/Km(Propanal) 530 M^-1 s^-1, concentration(unknown compound) 0.019 to 0.025 mg/ml
  Propanal + H2O + NAD+ => H+ + NADH + Propanoate; tissue liver; inhibited by Disulfiram; concentration(Enzyme) 0.013 mg/ml, concentration(Disulfiram) 4e-08 to 1e-06 M, IC50(Disulfiram) 3.9e-07 ± 1e-08 M, concentration(NAD+) 0.0005 M, concentration(Propanal) 0.008 M
  NAD+ + Propanal + H2O => H+ + NADH + Propanoate; tissue liver; inhibited by S-Methyl-N,N-diethylthiocarbamate sulfoxide; IC50(S-Methyl-N,N-diethylthiocarbamate sulfoxide) 1.45e-07 ± 1.5e-08 M, concentration(Propanal) 0.008 M, concentration(S-Methyl-N,N-diethylthiocarbamate sulfoxide) 4e-08 to 1e-06 M, concentration(Enzyme) 0.013 mg/ml, concentration(NAD+) 0.0005 M
Rattus norvegicus: aldehyde dehydrogenase (NAD+) (EC 1.2.1.3), Aldh1a7 (P13601). Source: Partial purification and properties of a phenobarbital-induced aldehyde dehydrogenase of rat liver (PMID 66).
  NAD+ + H2O + Propanal => H+ + Propanoate + NADH; tissue liver; pH 8, 25 °C; concentration(Propanal) 0.009 M, Km(NAD+) 3.5e-05 M
  H2O + NAD+ + Propanal => Propanoate + NADH + H+; tissue liver; pH 8, 25 °C; Km(Propanal) 0.00055 M, concentration(NAD+) 0.00133 M
  H2O + NAD+ + Propanal => NADH + Propanoate + H+; tissue liver; inhibited by Chloral hydrate; rate law Competitive inhibition; pH 8, 25 °C; concentration(Propanal) 0.003 M, Ki(Chloral hydrate) 0.00023 M, concentration(NAD+) 0.00133 M
Rattus norvegicus: aldehyde dehydrogenase (NAD+) (EC 1.2.1.3), Aldh1a1 (P51647). Source: Rat liver constitutive and phenobarbital-inducible cytosolic aldehyde dehydrogenases are highly homologous proteins that function as distinct isozymes (PMID 10998257).
  NAD+ + H2O + Propanal => H+ + Propanoate + NADH; tissue liver; rate law Michaelis-Menten; recombinant; pH 8.8, 24 °C; kcat/Km(Propanal) 2.55e+04 M^-1 s^-1, kcat 0.14 s^-1, concentration(unknown compound) 0.013 to 0.025 mg/ml, Km(Propanal) 5.5e-06 M, concentration(NAD+) 0.0005 M
Rattus norvegicus: aldehyde dehydrogenase (NAD+) (EC 1.2.1.3), Aldh1a1 (P51647). Source: Involvement of serine 74 in the enzyme-coenzyme interaction of rat liver mitochondrial aldehyde dehydrogenase (PMID 8043582).
  H2O + NAD+ + Propanal => Propanoate + NADH + H+; tissue liver; rate law Michaelis-Menten; recombinant; pH 7.4, 25 °C; concentration(NAD+) 0.0001 M, Km(Propanal) 7e-07 M, Vmax 8.25e-06 mol s^-1 g^-1, Vmax/Km(Propanal) 10.28 l g^-1 s^-1
  H2O + Propanal + NAD+ => NADH + Propanoate + H+; tissue liver; Vmax/Km(Propanal) 0.7 l g^-1 s^-1, Km(Propanal) 9e-07 M, Vmax 6.333e-07 mol s^-1 g^-1, concentration(NAD+) 0.005 M
  Propanal + H2O + NAD+ => Propanoate + NADH + H+; tissue liver; concentration(NAD+) 0.005 M, Vmax 3.333e-07 mol s^-1 g^-1, Km(Propanal) 1e-06 M
  Propanal + H2O + NAD+ => NADH + H+ + Propanoate; tissue liver; concentration(NAD+) 0.005 M, Km(Propanal) 1.6e-06 M, Vmax 3.167e-07 mol s^-1 g^-1
  NAD+ + H2O + Propanal => NADH + Propanoate + H+; tissue liver; rate law Michaelis-Menten; recombinant; pH 7.4, 25 °C; Vmax 8.5e-06 mol s^-1 g^-1, concentration(Propanal) 2.5e-05 M, Km(NAD+) 2e-05 M
  NAD+ + Propanal + H2O => NADH + Propanoate + H+; tissue liver; Km(NAD+) 0.0021 M, Vmax 7.5e-07 mol s^-1 g^-1, concentration(Propanal) 2.5e-05 M
  NAD+ + H2O + Propanal => Propanoate + H+ + NADH; tissue liver; Km(NAD+) 0.0014 M, Vmax 3.833e-07 mol s^-1 g^-1, concentration(Propanal) 2.5e-05 M
  H2O + Propanal + NAD+ => Propanoate + H+ + NADH; tissue liver; concentration(Propanal) 2.5e-05 M, Vmax 2.667e-07 mol s^-1 g^-1, Km(NAD+) 0.002 M
  H2O + NAD+ + Propanal => Propanoate + H+ + NADH; tissue liver; rate law Sequential Bi Bi; recombinant; pH 7.4, 25 °C; concentration(Propanal) 0 to 2.5e-05 M, Vmax 9.333e-06 mol s^-1 g^-1, Km(NAD+) 1e-05 M, concentration(NAD+) 0 to 0.0001 M, Kd(NAD+) 1.8e-06 M, Km(Propanal) 8e-07 M, Vmax/Km(NAD+) 2e+05 M^-1 s^-1, kcat 2.05 s^-1
  NAD+ + Propanal + H2O => Propanoate + NADH + H+; tissue liver; concentration(Propanal) 0 to 2.5e-05 M, Vmax/Km(NAD+) 83.33 M^-1 s^-1, concentration(NAD+) 0 to 0.005 M, Km(NAD+) 0.0019 M, Kd(NAD+) 6.4e-05 M, Km(Propanal) 8e-07 M, Vmax 8e-07 mol s^-1 g^-1, kcat 0.1833 s^-1
  NAD+ + Propanal + H2O => NADH + Propanoate + H+; tissue liver; inhibited by ADPribose; rate law Competitive inhibition; recombinant; pH 7.4, 25 °C; concentration(Propanal) 2.5e-05 M, Ki(ADPribose) 0.00032 M, Km(NAD+) 2e-05 M, concentration(NAD+) 0 to 0.0001 M, Vmax 8.5e-06 mol s^-1 g^-1
  H2O + NAD+ + Propanal => Propanoate + NADH + H+; tissue liver; inhibited by ADPribose; Km(NAD+) 0.0021 M, concentration(NAD+) 0 to 0.005 M, concentration(Propanal) 2.5e-05 M, Ki(ADPribose) 0.0068 M, Vmax 7.5e-07 mol s^-1 g^-1
Rattus norvegicus: aldehyde dehydrogenase (NAD+) (EC 1.2.1.3), Aldh9a1 (Q9JLJ3). Source: Molecular and biochemical characterization of rat gamma-trimethylaminobutyraldehyde dehydrogenase and evidence for the involvement of human aldehyde dehydrogenase 9 in carnitine biosynthesis (PMID 10702312).
  Propanal + NAD+ + H2O => NADH + Propanoate + H+; tissue liver; rate law Michaelis-Menten; recombinant; pH 9, 37 °C; Km(Propanal) 3.4e-05 M, concentration(NAD+) 0.0005 M
Rattus norvegicus: aldehyde dehydrogenase [NAD(P)+] (EC 1.2.1.5).
  Propanal + H2O + NAD+ => NADH + H+ + Propanoate; rate law Michaelis-Menten; pH 9.6, 25 °C; Vmax 8.75e-05 mol s^-1 g^-1, concentration(Propanal) 0 to 0.0033 M, concentration(NAD+) 0.001 M, Km(Propanal) 0.005472 M
  NAD+ + H2O + Propanal => NADH + H+ + Propanoate; rate law Michaelis-Menten; pH 9.6, 25 °C; concentration(Propanal) 0.0033 M, Vmax 8.75e-05 mol s^-1 g^-1, Km(NAD+) 6.75e-05 M
Saccharomyces cerevisiae: aldehyde dehydrogenase (NADP+) (EC 1.2.1.4), ALD6 (P54115). Source: Molecular cloning, characterization, and potential roles of cytosolic and mitochondrial aldehyde dehydrogenases in ethanol metabolism in Saccharomyces cerevisiae (PMID 9473035).
  H2O + Propanal + NAD+ => NADH + H+ + Propanoate; recombinant; pH 7.4; Km(NAD+) 0.0174 M, Vmax 0.0001383 mol s^-1 g^-1, concentration(Propanal) 0.007 M
  H2O + NAD+ + Propanal => Propanoate + H+ + NADH; recombinant; pH 7.4; Km(Propanal) 0.0007 M, Vmax 0.0001383 mol s^-1 g^-1, concentration(NAD+) 0.02 M
Saccharomyces cerevisiae: aldehyde dehydrogenase [NAD(P)+] (EC 1.2.1.5).
  NAD+ + Propanal + H2O => NADH + H+ + Propanoate; pH 8, 25 °C; concentration(NAD+) 0.001 M, concentration(K+) 0.2 M, Km(Propanal) 3e-06 M
Saccharomyces cerevisiae: aldehyde dehydrogenase [NAD(P)+] (EC 1.2.1.5), ALD5 (P40047). Source: Molecular cloning, characterization, and potential roles of cytosolic and mitochondrial aldehyde dehydrogenases in ethanol metabolism in Saccharomyces cerevisiae (PMID 9473035).
  H2O + NAD+ + Propanal => H+ + NADH + Propanoate; recombinant; pH 7.4; Km(Propanal) 0.00083 M, Vmax 1.833e-07 mol s^-1 g^-1, concentration(NAD+) 0.02 M
  H2O + NAD+ + Propanal => H+ + NADH + Propanoate; recombinant; pH 7.4; concentration(Propanal) 0.0056 M, Km(NAD+) 0.00643 M, Vmax 1.833e-07 mol s^-1 g^-1
Saccharomyces cerevisiae: aldehyde dehydrogenase [NAD(P)+] (EC 1.2.1.5), ALD4 (P46367). Source: Molecular cloning, characterization, and potential roles of cytosolic and mitochondrial aldehyde dehydrogenases in ethanol metabolism in Saccharomyces cerevisiae (PMID 9473035).
  H2O + NAD+ + Propanal => NADH + H+ + Propanoate; pH 7.4; Vmax 7e-05 mol s^-1 g^-1, concentration(NAD+) 0.02 M, Km(Propanal) 1.3e-05 M
  H2O + Propanal + NAD+ => H+ + NADH + Propanoate; pH 7.4; concentration(Propanal) 0.00028 M, Vmax 7e-05 mol s^-1 g^-1, Km(NAD+) 0.0011 M